aristolochic acid I (part 2 of 4)
Homo sapiens, Comparative Toxicogenomics Database, MeSH C000228

- USP37, USP40, USP42, USP46-DT, USP48, USP6NL, USP7, USP9X, USPL1, UST, UTP15, UTP20, UTRN, VANGL1, VAV2, VAV3, VCAM1, VCAN, VCAN-AS1, VCP, VEGFA, VEGFC, VEZF1, VEZT, VGLL4, VIM, VKORC1L1, VLDLR, VLDLR-AS1, VMP1, VPS13A, VPS13B, VPS13D, VPS29, VPS36, VPS41, VPS50, VPS54, VPS9D1, VRK2, VSIG1, VTI1A, VTI1B, VWA8, VWDE, WAC, WAC-AS1, WAPL, WARS2, WASF3, WASHC4, WASHC5, WBP4, WDFY2, WDFY3, WDPCP, WDR11, WDR17, WDR19, WDR36, WDR41, WDR43, WDR44, WDR5B, WDR7, WDR70, WDR76, WDR89, WEE1, WHAMMP3, WIPF1, WLS, WNK3, WNT5A, WNT5A-AS1, WRN, WSB1, WWC2, WWOX, WWP1, WWP2, WWTR1, XBP1, XK, XKR4, XKR7, XPO1, XPO4, XPO7, XPOT, XPOTP1, XPR1, XRCC3, XRCC4, XRCC5, XRN1, XRN2, XXYLT1, YEATS4, YES1, YIF1A, YIPF2, YME1L1, YOD1, YTHDF3, YWHAB, YWHAE, YWHAZ, ZBED3, ZBED5, ZBED6, ZBTB1, ZBTB11, ZBTB12, ZBTB14, ZBTB18, ZBTB2, ZBTB22, ZBTB24, ZBTB26, ZBTB33, ZBTB34, ZBTB37, ZBTB39, ZBTB41, ZBTB42, ZBTB44, ZBTB47, ZBTB5, ZBTB6, ZBTB8A, ZC3H10, ZC3H12B, ZC3H12C, ZC3H6, ZC3HAV1, ZC3HAV1L, ZCCHC2, ZCRB1, ZDHHC12, ZDHHC13, ZDHHC14, ZDHHC15, ZDHHC16, ZDHHC17, ZDHHC2, ZDHHC20, ZDHHC21, ZDHHC23, ZDHHC6 (PMID 33212167)
- ZDHHC7, ZDHHC9, ZEB1, ZEB2, ZFAND2B, ZFAND4, ZFAT, ZFC3H1, ZFHX3, ZFHX4, ZFP36L1, ZFP62, ZFP91, ZFPM2, ZFPM2-AS1, ZFR, ZFX, ZFYVE16, ZFYVE9, ZGRF1, ZHX2, ZMAT1, ZMIZ1, ZMYM2, ZMYM4, ZMYND11, ZNF146, ZNF148, ZNF207, ZNF215, ZNF217, ZNF22, ZNF236, ZNF239, ZNF248, ZNF25, ZNF252P, ZNF254, ZNF275, ZNF277, ZNF280B, ZNF280D, ZNF281, ZNF285, ZNF292, ZNF300, ZNF333, ZNF33A, ZNF33B, ZNF362, ZNF367, ZNF395, ZNF407, ZNF438, ZNF449, ZNF485, ZNF507, ZNF518A, ZNF518B, ZNF532, ZNF544, ZNF566, ZNF608, ZNF609, ZNF618, ZNF624, ZNF638, ZNF639, ZNF644, ZNF652, ZNF654, ZNF664, ZNF667, ZNF678, ZNF687, ZNF70, ZNF700, ZNF704, ZNF708, ZNF711, ZNF749, ZNF784, ZNF804A, ZNF827, ZNF84, ZNG1A, ZNG1B, ZNG1E, ZRANB2, ZRANB2-DT, ZRANB3, ZSCAN26, ZSCAN9, ZW10, ZWILCH, ZYG11B, ZZZ3 (PMID 33212167)
- ROBO1, ROBO2, SLIT2 (PMID 30381256)
- BLCAP (PMID 29655784)
- BMP7 (PMID 22525892)
- CDH1 (PMID 31048001)

Aristolochic acid I results in increased expression of mRNA:
- AANAT, AAR2, ABCA11P, ABCA7, ABCB9, ABCC10, ABCC2, ABCC3, ABCD1, ABCD4, ABCF2, ABCG8, ABHD12B, ABHD14B, ABHD17A, ABHD4, ABHD5, ABHD8, ABI3, ABL2, ABLIM3, ABRA, ABT1, ABTB2, ACAA1, ACAA2, ACAD8, ACADVL, ACAP3, ACOT2, ACOX1, ACP5, ACRBP, ACRV1, ACSF2, ACSL5, ACSM5, ACSS2, ACTA1, ACTA2-AS1, ACTBP14, ACTL7A, ACTL7B, ACTN3, ADAM11, ADAM20, ADAM32, ADAM5, ADAM8, ADAMTSL4, ADAMTSL4-AS1, ADAT3, ADCK2, ADCY10, ADCY10P1, ADCY5, ADCY6, ADGRB1, ADGRF2P, ADGRF3, ADGRF4, ADI1, ADM5, ADORA2A, ADORA2A-AS1, ADPRHL1, ADRA1B, ADRA1D, ADRA2A, ADRA2B, AEN, AFAP1L2, AFMID, AGBL2, AGER, AGFG2, AGPAT1, AGT, AHDC1, AHRR, AHSA1, AICDA, AIFM2, AIFM3, AIRIM, AJUBA, AK1, AKAP17A, AKAP8L, AKIP1, AKIRIN2, AKNAD1, AKR1B1, AKR7A3, AKR7L, AKT1S1, ALB, ALDH16A1, ALDH2, ALDH3B1, ALDH4A1, ALDH8A1, ALDOB, ALDOC, ALG1, ALG1L2, ALKBH1, ALOX12, ALOX12P1, ALOX15, ALOXE3, ALPK3, AMBP, AMDHD1, AMH, AMHR2, AMN, AMPD1, AMPD2, AMY2B, ANAPC13, ANAPC2, ANGEL1, ANGPT2, ANGPT4, ANGPTL2, ANGPTL4, ANKDD1B, ANKEF1, ANKRD13A, ANKRD13B, ANKRD13C-DT, ANKRD13D, ANKRD2, ANKRD20A11P, ANKRD24, ANKRD26P1, ANKRD29, ANKRD34A, ANKRD35, ANKRD40CL, ANKRD52, ANKRD53, ANKRD54, ANKRD9, ANKS6, ANO9, ANXA1, ANXA9, AOC2 (PMID 33212167)
- AOC3, AOC4P, AOX1, AP1B1, AP1M2, AP2A1, AP3B2, AP3S2, AP5Z1, APBA3, APBB1, APC2, APCDD1L, APH1B, APLP1, APOA1, APOBEC3B, APOBEC3B-AS1, APOBEC3C, APOBEC3F, APOE, APOL2, APOL3, APOL4, APOL5, APOLD1, APRG1, APTR, APTX, AQP6, ARAP3, ARC, ARF4-AS1, ARF4P2, ARFGAP1, ARHGAP1, ARHGAP23, ARHGAP27, ARHGAP27P1-BPTFP1-KPNA2P3, ARHGAP31, ARHGAP31-AS1, ARHGAP40, ARHGAP45, ARHGEF17, ARHGEF19, ARHGEF2, ARHGEF2-AS1, ARHGEF37, ARID3B, ARID5A, ARL13A, ARL3, ARL4D, ARL8A, ARL9, ARMC5, ARMC7, ARMCX1, ARMH1, ARMH2, ARMS2, ARPC1B, ARPC5L, ARRB1, ARRDC1, ARRDC2, ART1, ARX, ASAP3, ASB1, ASB2, ASB6, ASCC2, ASF1B, ASGR1, ASIC3, ASIC4, ASIP, ASMT, ASPRV1, ASRGL1, ASS1P12, ASS1P5, ASTL, ATF3, ATF4P4, ATF5, ATG101, ATG16L1, ATG2A, ATG4A, ATG4B, ATG4D, ATOSB, ATOX1, ATP13A1, ATP13A2, ATP1A4, ATP2A1, ATP2B2, ATP2C2, ATP2C2-AS1, ATP4A, ATP4B, ATP5MC1P4, ATP5MF, ATP6AP1, ATP6AP1-DT, ATP6AP1L, ATP6V0A1, ATP6V0A4, ATP6V0B, ATP6V0C, ATP6V0D1, ATP6V0E2-AS1, ATP6V1B2, ATP6V1F, ATP6V1G1, ATP8B2, AUP1, AURKC, AVIL, AVPI1, AVPR2, AXDND1, AXL, AZIN2, AZU1, B3GALT4, B3GAT3, B3GNT7, BAAT, BAD, BAG3, BAIAP2, BAIAP2L2, BAIAP3, BAK1, BAK1P1, BAMBI, BANP, BARHL1, BASP1, BCAR1, BCAR3, BCAR4, BCAS4, BCL2A1, BCL2L10, BCL2L12 (PMID 33212167)
- BCL2L14, BCL2L15, BCL3, BCL6, BCL7C, BCL9L, BCRP3, BECN1, BEST1, BEST2, BEST4, BEX2, BFSP1, BHLHA15, BICD1P1, BICDL2, BIK, BIN1, BLACAT1, BLCAP, BLOC1S3, BLVRB, BLZF2P, BMP4, BMP8A, BNIPL, BPIFB9P, BPNT1, BRAT1, BRD2, BRF2, BRI3BP, BRICD5, BRK1, BRME1, BRMS1, BRPF1, BRPF3, BRSK1, BSG, BST1, BTBD16, BTC, BTG2, BTN2A1, BTN2A3P, BUD23, BYSL, C10orf143, C10orf88, C11orf42, C11orf68, C11orf91, C12orf57, C12orf60, C12orf75-AS1, C13orf46, C15orf62, C16orf90, C17orf107, C18orf32, C19orf18, C19orf25, C19orf38, C19orf47, C1GALT1P1, C1orf105, C1orf116, C1orf122, C1orf159, C1orf162, C1orf216, C1orf50, C1orf74, C1QTNF12, C1QTNF6, C1RL-AS1, C2, C20orf204, C22orf23, C22orf46P, C2-AS1, C2CD2L, C2CD3, C2CD4D, C2orf66, C3orf62, C4A, C4B, C5AR1, C5AR2, C6orf132, C6orf52, C8G, C8orf33, C9orf40, C9orf78, CA11, CA14, CA5BP1, CABLES1, CABP1, CABYR, CACNA1G, CACNB1, CACNG1, CACTIN, CAD, CALHM2, CAMK1, CAMLG, CAMSAP3, CAPG, CAPN10, CAPN12, CAPN5, CARD10, CARD14, CARD19, CARD9, CARMIL2, CASKIN2, CASP10, CASS4, CATSPERQ, CATSPERT, CAVIN1, CBLIF, CBR3, CBX1P1, CBX4, CBX8, CCDC102A, CCDC106, CCDC124, CCDC127, CCDC137, CCDC154, CCDC162P, CCDC163, CCDC17, CCDC188, CCDC194, CCDC28B, CCDC32, CCDC51, CCDC62, CCDC71L, CCDC85B, CCDC86 (PMID 33212167)
- CCDC88B, CCDC89, CCHCR1, CCL17, CCM2, CCND1, CCND3, CCNDBP1, CCNK, CCNP, CD101, CD14, CD160, CD177, CD209, CD22, CD226, CD27-AS1, CD2BP2, CD37, CD40, CD44, CD68, CD70, CD74, CD79A, CD82, CDADC1, CDAN1, CDC25A, CDC34, CDC37, CDC42BPG, CDC42P4, CDCA5, CDCP1, CDH16, CDH20, CDH23, CDH24, CDH4, CDHR4, CDK15, CDK5R1, CDKL3, CDKL4, CDKN1A, CDKN2A, CDKN2AIP, XTBD1, CDKN2B, CDKN2D, CDR2L, CDRT15P1, CDT1, CEACAM1, CEACAM19, CEBPB, CEBPB-AS1, CEL, CELF3, CELSR3, CEMIP, CEND1, CENPN, CENPO, CENPT, CEP104, CEP164, CEP19, CEP89, CES3, CETP, CFAP141, CFAP144, CFAP157, CFAP251, CFAP263, CFAP410, CFAP43, CFAP53, CFAP70, CFD, CFLAR, CFP, CGAS, CGN, CHCHD1, CHCHD7, CHD1-DT, CHD2, CHD5, CHERP, CHFR, CHIC2, CHKB-CPT1B, CHMP1B, CHMP4B, CHMP5, CHMP7, CHP1P2, CHRD, CHRM5, CHRNA10, CHRNA3, CHRNA4, CHRNE, CHRNG, CHST12, CHST3, CHST7, CHURC1, CIAO2B, CIAPIN1, CIC, CICP14, CICP16, CICP5, CIDECP1, CILP2, CIMIP2A, CIROP, CISH, CITED4, CKB, CKLF-CMTM1, CKMT2-AS1, CKS1B, CLBA1, CLCN1, CLCN4, CLCN7, CLDN15, CLDN4, CLDN6, CLDN9, CLEC18A, CLEC18B, CLEC2D, CLEC3B, CLEC4E, CLIP2, CLK3, CLN8, CLP1, CLPTM1, CLSTN3, CLTA, CLTB, CMTM1 (PMID 33212167)
- CMTM2, CNIH2, CNKSR1, CNKSR3, CNN2P1, CNN3-DT, CNNM4, CNR1, CNTN2, CNTNAP1, CNTROB, COA7, COASY, COG1, COG4, COG8, COL11A2, COL17A1, COL20A1, COL23A1, COL6A1, COL6A6, COL9A3, COMT, COPS9, COQ8B, CORT, COTL1, COX4I2, COX6A1, COX6B2, COX8A, COXFA4L3, CPA4, CPNE1, CPNE7, CPNE8-AS1, CPT1B, CPT1C, CRAT, CRB3, CRCP, CREB3L1, CREBL2, CRELD1, CREM, CRIP1, CRISPLD2, CRMP1, CROCCP2, CRTAM, CRTC1, CRY2, CRYBB3, CSAD, CSF1, CSF2, CSH2, CSK, CSNK1A1P1, CSNK1E, CSNK1G2-AS1, CSRNP1, CSRNP2, CST7, CTBP2P2, CTBP2P7, CTC-338M12.4, CTH, CTNS, CTRB1, CTRB2, CTRC, CTSK, CTSS, CTSW, CTU1, CTXND1, CUTA, CUZD1, CWC25, CX3CL1, CXCL8, CXCR3, CXorf38, CXXC1, CYB561A3, CYB5R5, CYCSP34, CYP1A1, CYP21A1P, CYP21A2, CYP26B1, CYP27B1, CYP27C1, CYP2C18, CYP2C9, CYP2D6, CYP2D7, CYP2R1, CYP2S1, CYP2W1, CYP4A22, CYP4A22-AS1, CYP4F26P, CYP4F35P, CYP4F60P, CYP4Z1, CYSRT1, CYTH4, DAAM2-AS1, DACT3, DACT3-AS1, DAGLA, DAGLB, DAP3, DAPK2, DAPP1, DAXX, DAZAP2P1, DBIL5P, DCAF15, DCAF4L1, DCTN3, DCTN5, DCUN1D3, DDA1, DDAH2, DDB2, DDIT3, DDN, DDO, DDX11-AS1, DDX23, DDX25, DDX43, DDX49, DDX52, DDX54, DDX56, DEDD2, DEF6, DEF8, DENND1C, DENND6B, DESI1, DGAT2, DGAT2L7P, DGCR6L, DGKZ (PMID 33212167)
- DHDH, DHRS1, DHRS11, DHRS3, DHRS7B, DHRSX-IT1, DHX38, DHX58, DHX8, DIABLO, DIDO1, DIO1, DISP3, DKK3, DLG4, DLGAP1-AS2, DLL4, DLX2, DMKN, DMPK, DMRTA2, DMWD, DNAAF1, DNAH17, DNAH2, DNAI4, DNAJB2, DNAJB5-DT, DNAJB6, DNAL4, DNALI1, DNASE1, DNASE1L2, DNHD1, DNLZ, DNMT3B, DNTTIP1, DOHH, DOK3, DOT1L, DPF1, DPF2, DPH1, DPH3, DPP9, DR1, DRAP1, DRC1, DRC10, DRC11L, DRC2, DRC3, DRC5, DRC7, DRD4, DRG2, DRP2, DSCR9, DSTYK, DTX2, DUSP10, DUSP14, DUSP15, DUSP2, DUSP28, DUSP5, DUSP6, DUSP8, DVL3, DYNC1H1, DYNLL1, DYNLT2B, DYRK1B, E2F1, EAF1, ECHDC2, ECHS1, ECSIT, EDAR, EDN2, EEF1DP4, EEIG1, EEPD1, EFCAB13-DT, EFCAB5, EFCAB8, EFCAB9, EFEMP2, EFHD2, EFNA1, EFNB1, EFNB2, EHD1, EHD3, EHD4, EID2, EID3, EIF1P6, EIF2D, EIF4EBP2, EIF4HP2, EIF5AP3, EIF6, ELAPOR1, ELDR, ELF3, ELFN2, ELL, ELMO3, ELMOD3, ELOA, ELOA2, ELOF1, ELOVL3, ELP5, EMC3-AS1, EMC6, EMC7, EMILIN1, EML2, EMP1, EMP3, EN2, ENDOU, ENDOV, ENGASE, ENKD1, ENO3, ENTPD1, ENTR1, EP400P1, EPB41L4A-AS1, EPCIP-AS1, EPG5, EPHA2, EPHX1, EPHX3, EPO, EPPK1, EPX, ERAL1, ERCC6L2-AS1, ERICD, ERMAP, ERN1, ERN2, ERVW-1, ESAM, ESPN, ESPNL (PMID 33212167)
- ESRRA, ESS2, ETFB, ETS2, ETV4, EVC, EVI2A, EVI5L, EVPL, EXO5, EXOSC4, EZR, F2, F2RL3, FABP3, FADS3, FAM110A, FAM111A-DT, TIMCC, FAM167B, FAM171A2, FAM180B, FAM186A, FAM193B, ZBED11, FAM201B, FAM209A, FAM20A, FAM222A, FAM229A, FAM230C, FAM238A, FAM238C, FAM241A, FAM241B, FAM242C, FAM43A, CYRIA, FAM53A, FAM53B, FAM53C, FAM66C, SACK1C, SACK1E, SACK1G, FAM86HP, FAM90A1, FAM90A25P, FAM95C, FARSA, FASLG, FAU, FAXDC2, FBF1, FBLIM1, FBLL1, FBRS, FBXL12, FBXL18, FBXL19, FBXO10, FBXO31, FBXO32, FBXO48, FBXO9, FBXW10, FBXW10B, FCER1G, FCSK, FDPSP8, FDXR, FEM1A, FEM1AP2, FERMT3, FES, FGD1, FGF17, FGF18, FGF22, FGF8, FHDC1, FHL3, FHOD1, FITM1, FKBP11, FKBP4, FKBPL, FLACC1, FLCN, FLII, FLNC, FLOT2, FLYWCH1, FLYWCH2, FN3K, FNDC7, FNDC8, FOLR1, FOS, FOSB, FOXD4, FOXD4L1, FOXD4L3, FOXD4L4, FOXD4L5, FOXJ1, FRMD8, FRS3, FRZB, FSCN1, FSCN3, FSD1, FSD2, FTCD, FTSJ1, FUCA1, FXR2, FXYD4, FYTTD1P1, FZD2, FZD7, G0S2, GAA, GABARAPL2, GABPB1-AS1, GABRE, GADD45A, GADD45B, GADD45G, GAK, GAL, GAL3ST3, GAL3ST4, GALR2, GAPDHP52, GAPDHS, GAPLINC, GARIN1A, GARIN1B, GARIN5B, GAS5, GAS6-DT, GASAL1, GATA2, GATA6, GBF1, GBP1, GBX1, GBX2, GCH1 (PMID 33212167)
- GCNA, GCSAM, GDF15, GDF9, GDPD2, GDPD3, GDPD5, GEM, GET3, GET4, GFAP, GFER, GFOD2, GFRA3, GGA1, GGNBP1, GGT4P, GIT1, GJA10, GJB7, GJC2, GJD2-DT, GLI4, GLIDR, GLRA1, GLRX, GLRX2, GLRX5, GLUL, GLYR1, GMIP, GNA11, GNAT1, GNG13, GNG14, GNG5, GNL1, GNMT, GNRH2, GOLGA6A, GOLT1A, GORASP1, GP1BA, GP5, GP6, GPAT4, GPATCH3, GPBAR1, GPD1, GPER1, GPKOW, GPN2, GPNMB, GPR108, GPR132, GPR137, GPR15, GPR162, GPR179, GPR25, GPR3, GPR35, GPR45, GPR55, GPR62, GPR68, GPR75, GPR83, GPRASP1, GPRASP2, GPRC5B, GPRC5C, GPRC5D, GRAMD1A, GRAMD2A, TAMALIN, GREB1, GREP1, GRIK5, GRIN2C, GRIN3A, GRINA, GRIPAP1, GRK7, GRM2, GSDMB, GSEC, GSK3A, GSS, GTF2F1, GTF2IP13, GTF2IP14, GTF2IP20, GTF2IRD1P1, GTF2IRD2, GTF3C5, GUCA1A, GUCA1B, GZMM, H1-2, H2AC10P, H2AC11, H2AC25, H2AX, H2BC11, H2BC12, H2BC14, H2BC15, H2BC21, H2BC4, H2BC5, H3C10, H3C4, H3C8, H3P4, H4C12, H4C8, H4C9, HAAO, HACD4, HAL, HAMP, HAP1, HAPLN3, HARS1, HARS2, HAS1, HAVCR1P1, HAVCR2, HBEGF, HCAR1, HCAR2, HCCS, HCLS1, HCN2, HCN3, HCP5, HDAC11, HDAC5, HDAC9, HDC, HEATR4, HEATR9, HECTD3, HELLPAR, HELZ2, HERC2, HES6, HEXIM1, HGFAC (PMID 33212167)
- HGS, HIC2, HIF1AN, HIGD1B, HINFP, H2AC6, H2AC13, H2BC8, H2BC17, H3C2, HK3, HKDC1, ZNF875, HLA-A, HLA-DMA, HLA-DOA, HLA-E, HLA-U, HM13-AS1, HMCES, HMGA1, HMGB2P1, HMGCL, HMGN4, HMGXB3, HMOX2, HNRNPCP7, HOOK2, HOXA1, HOXB1, HOXB13, HOXB2, HOXB3, HOXB4, HOXB5, HOXB6, HOXB7, HOXB9, HOXB-AS2, HOXB-AS3, HOXC13, HOXC6, HOXC9, HPCAL1, HPDL, HPN, HPS1, HPSE, HPX, HRAS, HROB, HS1BP3, HS1BP3-IT1, HS6ST1, HSBP1, HSCB, HSD11B1L, HSD17B1, HSD17B10, HSD17B14, HSD17B1P1, HSH2D, HSPA12B, HSPA14, HSPA2, HSPA8P11, HSPB1, HSPB6, HSPB8, HSPB9, HSPBP1, HTATIP2, HTR2A, HTRA3, HTRA4, HYAL3, HYDIN2, HYKK, HYPK, IBA57, ICAM1, ICAM3, ICAM5, ICMT, ICOSLG, IDI2-AS1, IDS, IER2, IER3, IER5, IFI27, IFI27L1, IFI6, IFITM10, IFITM3, IFNE, IFNLR1, IFRD1, IFT27, IGBP1, IGBP1P4, IGDCC4, IGFBP6, IGFL4, IGHMBP2, IGLON5, IGLV1-50, IGLV1-51, IHH, IKBKB, IKBKG, IL10RA, IL11, IL11RA, IL12A, IL12RB2, IL17C, IL17RA, IL17RC, IL17RE, IL36R, IL20RB, IL22RA1, IL23A, IL31, IL3RA, IL6, IL6R, IMPDH1P5, IMPDH2, IMPG2, INAVA, INCA1, INF2, ING5, INO80C, INPP1, INPP5J, INPPL1, INTS11, INTS6-AS1, IP6K2, IP6K3, IPO13, IQCE, IQCH-AS1, IQCN, IQGAP3, IQSEC2, IRAK2 (PMID 33212167)
- IRF1, IRF2BP2, IRGQ, IRX4, ISCU, ISG15, ISG20, ISL1-DT, ISYNA1, ITGA10, ITGA11, ITGA2B, ITGA5, ITGAM, ITGB1BP2, ITGB1-DT, ITGB2, ITGB2-AS1, ITGB7, ITIH2, ITK, ITPKA, ITPKC, ITPRIP, JAZF1, JCAD, JMJD6, JOSD1, JPH2, JPH3, JPT1, JSRP1, JUN, JUNB, JUP, KAT14, KCNAB1, KCNAB3, KCNB1, KCND1, KCNE4, KCNE5, KCNH2, KCNH3, KCNIP3, KCNJ14, KCNK5, KCNK6, KCNK7, KCNN4, KCNQ2, KCNQ4, KCNT1, KCNV2, KCTD10, KCTD13, KCTD19, KCTD2, KCTD21, KCTD5, KDM6B, KEAP1, KHDC1, KHSRP, KIAA1143, KIAA1191, KIAA1217, KIAA1614-AS1, KIAA2013, KIF17, KIF23-AS1, KIF28P, KIF3C, KIF9-AS1, KISS1, KLB, KLC1, KLC2, KLC4, KLF16, KLF4, KLF5, KLHDC4, KLHDC7A, KLHDC8B, KLHL10, KLHL17, KLHL18, KLHL21, KLHL25, KLHL26, KLHL3, KLHL30, KLHL30-AS1, KLKP1, KLRC1, KMT2B, KMT2D, KMT5C, KRT10-AS1, KRT15, KRT17P3, KRT18, KRT18P34, KRT18P4, KRT18P63, KRT19, KRT4, KRT7, KRT78, KRT79, KRT8, KRT80, KRT87P, KRT8P12, KRT8P29, KRT8P3, KRT8P39, KRT8P41, KRTCAP3, KRTDAP, KSR1, LACTB, LACTB2-AS1, LAG3, LAMB2, LAMB3, LAMTOR2, LAMTOR4, LAPTM5, LARP6, LASP1, LASP1NB, LAT2, LBX2, LCAT, LCK, LCT, LDAF1, LDB1, LDLRAD2, LDLRAD4, LEAP2, LEFTY2, LEKR1, LEMD1, LETM1, LETM2, LGALS2, LGALS4 (PMID 33212167)
- LGALS9B, LGI4, LGMN, LHFPL4, LHX3, LILRA6, LIME1, LIMK2, LINC00163, LINC00174, LINC00242, LINC00265, LINC00304, LINC00310, LINC00324, LINC00334, LINC00345, LINC00431, LINC00511, LINC00513, LINC00528, LINC00562, LINC00628, LINC00641, LINC00663, LINC00667, LINC00671, LINC00680, LINC00702, LINC00839, LINC00857, LINC00863, LINC00886, LINC00926, LINC00942, LINC00994, LINC00997, LINC01004, LINC01030, LINC01089, LINC01119, LINC01128, LINC01145, LINC01191, LINC01204, LINC01269, LINC01303, LINC01341, LINC01348, LINC01356, LINC01358, LINC01389, LINC01433, LINC01460, LINC01504, LINC01508, LINC01561, LINC01588, LINC01730, LINC01778, LINC01786, LINC01909, LINC01934, LINC01963, LINC01971, LINC02035, LINC02043, LINC02065, LINC02145, LINC02210, LINC02340, LINC02356, LINC02362, LINC02363, LINC02365, LINC02381, LINC02535, LINC02547, LINC02560, LINC02585, LINC02603, LINC02626, LINC02701, LINC02762, LINC02870, LINC02878, LINC02902, LINC-PINT, LIPC, LIPH, LITATS1, LLGL2, LLPH, LMNA, LMNTD2, LMO7DN, LMOD1, LNCOC1, LONRF3, LOXL1, LPAR2, LPXN, LRCH4, LRFN4, LRIT3, LRP3, LRRC10, LRRC27, LRRC37A3, LRRC37A9P, LRRC37B, LRRC43, LRRC47, LRRC66, LRRC8A, LRRC8E, LRRN2, LRRN4CL, LRTM3, LRWD1, LSM1, LSM10, LSMEM1, LSMEM2, LSP1P4, LSR, LSS, LST1, LTA, LTAP1, LTB4R, LTB4R2, LTK, LTO1, LY6G5C, LY6G6C, LY6K, LY6S-AS1, LYG2, LYL1, LYPLA2, LYRM1, LYST, LZTR1, LZTS3, MAD2L1BP, MAEA, MAFB, MAFF, MAFG (PMID 33212167)
- MAFK, MAG, MAGEB17, MAGOH3P, MAJIN, MAK, MAML3, MAN1B1, MANSC4, MAP1LC3A, MAP1LC3B, MAP1LC3B2, MAP1S, MAP2K2, MAP2K3, MAP2K4P1, MAP3K10, MAP3K11, MAP3K14, MAP3K19, MAP3K7CL, MAP3K9, MAP7D1, MAPK13, MAPK8IP1, MAPK8IP2, MAPKAPK3, MAPKAPK5-AS1, MAPKBP1, MAPRE3, MARCHF3, MARCHF4, MARCHF9, MARCKSL1, MARK2P9, MARVELD1, MARVELD2, MASP2, MAST1, MAST2, MATK, MATN1-AS1, MATN4, MAU2, MC1R, MCAM, MCC, MCOLN1, MDC1, MDGA1, MDK, MECP2, MED15, MED20, MED26, MED29, MED31, MEF2C, MEF2D, MEGF11, MEGF8, MELTF, MELTF-AS1, MEN1, MEPCE, MESP1, METTL13, METTL21EP, METTL22, METTL2A, MEX3A, MFAP4, MFGE8, MFN2, MFNG, MFSD2B, MGARP, MGAT2, MGAT4B, MGLL, MGME1, MGRN1, MIA, MIB2, MICAL1, MICALL2, MICB, MICD, MIDN, MIEF1, MIER2, MIF, MIF-AS1, MIIP, MILR1, MINDY1, MIR181A1HG, MIR193BHG, MIR22HG, MIR23AHG, MIR320A, MIR3648-1, MIR3649, MIR4496, MIR4645, MIR548A1HG, MIR570, MIR600HG, MIR602, MIR9-3HG, MISP, MIXL1, MKLN1-AS, MKNK1, MLLT11, MLPH, MLXIP, MMP14, MMP19, MMP21, MMP24OS, MMP25, MMRN2, MOB2, MOB3C, MOCS2, MOK, MON1A, MORC2, MORN3, MORN4, MOSPD1, MPIG6B, MPLKIP, MPO, MPP2, MPP4, MPPE1, MPV17L2, MR1, MRM3, MROCKI, MROH2A, MROH3P, MROH6, MRPL10, MRPL2, MRPL34, MRPL37, MRPL38 (PMID 33212167)
- MRPL40P1, MRPL41, MRPL46, MRPL49, MRPL51, MRPL52, MRPL9, MRPS11, MRPS12, MRPS18B, MRPS2, MRPS23, MRPS24, MRPS30, MRPS33, MRPS6, MSANTD1, MSH4, MSL3, MSRB1, MSS51, MST1L, MSTO2P, MSX1, MT1G, MT1JP, MT1M, MT1XP1, MTA2, MTCH1, MTDHP1, MTDHP4, MTG2, MTHFR, MTHFSD, MTMR9LP, MTND5P15, MTND5P42, MTSS1, MTSS2, MUC13, MUC20, MUC20-OT1, MUC20P1, MUC4, MUC6, MUCL3, MUTYH, MVD, MXD1, MXD4, MXRA8, MYBPC2, MYD88, MYEOV, MYH11, MYH3, MYH7B, MYLIP, MYLK2, MYLK3, MYO15A, MYO15B, MYO18A, MYO1A, MYO1G, MYO7B, MYOC, MYOCOS, MYOM3, MYORG, MYOZ3, MYPN, MYRFL, MZF1-AS1, N4BP2L1, N4BP2L2-IT2, N4BP3, NAA60, NAALAD2, NABP2, NACAD, NACC1, NADK, NANOS3, NANS, NAP1L1P3, NAPA, NATD1, NBPF1, NBPF10, NBPF11, NBPF12, NBPF14, NBPF19, NBPF20, NBPF25P, NBPF26, NBPF6, NBPF9, NBR2, NCBP2AS2, NCEH1, NCF1, NCF1C, NCKAP5L, NCOA4P2, NDN, NDOR1, NDUFA13, NDUFA2, NDUFA6, NDUFA6-DT, NDUFA8, NDUFA9, NDUFB11, NDUFB4P11, NDUFB4P8, NDUFB9, NDUFC2, NDUFS7, NEB, NECAP2, NECTIN4, NEFH, NEIL1, NEK8, NEMP1, NES, NEU1, NEU3, NEU4, NEURL3, NEURL4, NFE2, NFKB2, NFKBIB, NFKBID, NFKBIE, NFKBIL1, NFRKB, NFU1, NGEF, NGF, NGFR, NGRN, NHEJ1, NHLH1, NIBAN3, NICOL1 (PMID 33212167)
- NIPAL3, NIPAL4, NISCH, NKD2, NKIRAS2, NKX3-1, NKX3-2, NLE1, NLGN3, NLRC3, NLRC4, NLRP1, NLRP3, NLRP9, NMB, NMNAT1, NMNAT2, NOB1, NOC2L, NOCT, NOP10, NOP14, NOP56P3, NOPCHAP1, NOS2P2, NOS2P3, NOS3, NOSIP, NOTCH1, NOTCH3, NPC1, NPC1L1, NPEPL1, NPHS1, NPIPA1, NPIPA7, NPIPB11, NPIPB12, NPIPB5, NPIPB6, NPIPB9, NPPC, NPR2, NPTX1, NPTXR, NR1D1, NR1I3, NR2F6, NR4A1, NR4A2, NR4A3, NR5A1, NRADDP, NRIP3, NRSN1, NSMCE3, NSMF, NSUN5, NSUN5P1, NTRAS, NUAK2, NUBP2, NUDT16, NUDT16L1, NUP153-AS1, NUP210L, NUP50-DT, NUTM2D, NUTM2E, NUTM2G, NXF1, NYX, OAF, OAS1, OAS3, OAZ1, OAZ3, OBSCN, ODAPH, ODC1, ODCP, OGDH, OGFR, OIT3, OLFML2B, OOEP, OPA3, OPN1SW, OR10B1P, OR10H1, OR2K2, OR55B1P, OR7D2, ORC6, OSBP, OSBP2, OSER1-DT, OSGIN1, OSM, OSR2, OSTM1, OTOA, OTOAP1, OTOF, OVGP1, OVOL3, OXCT2P1, OXER1, P2RX2, P2RX5, P2RY11, P4HA2-AS1, P4HTM, PADI1, PADI6, PAICSP1, PAK4, PAK6, PANK2, PANK4, PANO1, PANX2, PAQR6, PARD6G, PARD6G-AS1, PARP10, PBX4, PCDH12, PCGF1, PCNT, PCOLCE, PCYOX1L, PCYT1A, PDCD1, PDCD11, PDCD4-AS1, PDE6A, PDE6G, PDGFB, PDK4, PDLIM2, PDPK1, PDPR, PDRG1, PDXP, PDZD2, PEAK3, PEAR1, PEBP1P2, PEDS1 (PMID 33212167)
- PELO, PER1, PEX26, PEX5L, PEX6, PFDN1, PFKFB4, PGA5, PGAM5P1, PGF, PGPEP1, PGRMC1, PGS1, PHACTR1, PHACTR3, PHETA1, PHETA2, PHF24, PHKA1P1, PHKG1, PHKG2, PHLDA2, PHLDA3, PHLDB3, PHYH, PHYHD1, PI4K2A, PI4KAP2, PICART1, PICK1, PIDD1, PIGG, PIK3IP1, PIK3R3, PILRA, PIM3, PIN1, PINK1, PINK1-AS, PINLYP, PIP4K2C, PIP5K1C, PIP5K1P1, PISD, PITHD1, PITPNM1, PITRM1-AS1, PIWIL2-DT, PJA1, PKD1, PKD1L1, PKD1L3, PKD1P5, PKD1P6, PKDREJ, PKMP3, PKMYT1, PKP3, PLA1A, PLAAT3, PLA2G4C, PLA2G4F, PLAC8L1, PLAC9, PLAT, PLAU, PLAUR, PLCB3, PLCD4, PLD6, PLEC, PLEKHA3, PLEKHA4, PLEKHA6, PLEKHB1, PLEKHB2, PLEKHG3, PLEKHG4B, PLEKHG5, PLEKHG6, PLEKHH3, PLEKHM1, PLEKHM1P1, PLEKHM2, PLEKHO2, PLIN1, PLIN2, PLIN3, PLIN4, PLK3, PLLP, PLPBP, PLPP7, PLPPR2, PLSCR2, PLVAP, PLXNA3, PLXNB2, PML, PMM1, PMPCA, PMS2, PMS2CL, PMS2P10, PNLDC1, PNP, PNPLA2, PNPLA3, PNPLA4, PNPLA6, PNPLA7, PNPO, POC1B-AS1, POLE3, POLE4, POLH, POLN, POLR1C, POLR1E, POLR2A, POLR2F, POLR2J4, POLR3A, POM121C, POMZP3, PON3, POP1, POP7, POPDC2, POR, PORCN, POU3F1, POU5F1, POU5F1P3, POU6F1, PPARD, PPEF2, PPIAP16, PPIAP72, PPIEL, PPIF, PPM1E, PPM1F, PPM1G, PPP1R10, PPP1R12C, PPP1R13L, PPP1R15A, PPP1R26P1, PPP1R27 (PMID 33212167)
- PPP1R36, PPP1R3F, PPP1R7, PPP2R5B, PPP6R1, PQBP1, SLC66A1, PRADC1P1, PRDM8, PRDX3P2, PRELID3A, PREX1, PRG4, PRKAB1, PRKACA, PRKCH, PRKD2, PRKRIP1, PRKXP1, PRMT5, PROB1, PROC, PROX2, PROZ, PRPF31, PRPF4, PRPH, PRPH2, PRR14, PRR18, PRR19, PRR22, PRR35, PRRT1, PRSS22, PRSS35, PRX, PRXL2A, PRXL2AP2, PSCA, PSD4, PSMB5, PSMB8, PSMC3IP, PSMD2, PSMD3, PSME2, PSMG3, PSMG3-AS1, PSPH, PSPN, PSTPIP2, PTAFR, PTCD1, PTCH2, PTCSC2, PTDSS2, PTGER4, PTGES, PTGR1, PTGS1, PTPMT1, PTPN1, PTPN6, PTPRH, PTX3, PWWP2B, PXMP4, PXN, PYGM, PYROXD2, PYURF, PYY2, QPRT, QRFP, QRICH2, RAB11FIP1, RAB11FIP3, RAB11FIP5, RAB17, RAB22A, RAB29, RAB32, RAB34, RAB35, RAB41, RAB44, RAB5C, RAB5IF, RAB9A, RABGEF1, RAD51C, RAD9A, RADIL, RAE1, RANBP10, RANP4, RAPGEFL1, RAPSN, RARG, RARRES1, PLAAT4, RASA4, RASA4B, RASA4CP, RASD1, RASGRP2, RASGRP3, RASL10A, RASL10B, RASL11A, RASL12, RASSF1, RASSF10, RBAKDN, RBFOX3, RBM10, RBM24, RBM26-AS1, RBM38, RBM42, RBM8A, RBMS2, RBP5, RBPJL, RCC1L, RCC2P6, RCC2P7, RCE1, RCN3, RDH13, REC8, RECQL4, REELD1, REEP2, REEP4, RELB, RELT, REM2, RENBP, RETREG1, RETREG3, RETSAT, REXO1, REXO4, RFPL4A, RFTN2, RFX5, RGMA, RGS3 (PMID 33212167)
- RGS4, RGS9, RHBDD2, RHBDD3, RHBDF2, RHBDL1, RHOB, RHOD, RHOU, RHOV, RIC8A, RIDA, RILP, RILPL2, RINL, RIPK4, RIPOR1, RIPOR3, RN7SKP271, RN7SKP80, RN7SL165P, RN7SL2, RN7SL336P, RN7SL689P, RNA5-8SN2, RNA5SP67, RNASEK, RND1, RND2, RNF112, RNF114, RNF115, RNF123, RNF135, RNF14, RNF151, RNF166, RNF19B, RNF225, RNF25, RNF26, RNF39, RNF40, RNF43, RNR2, RNU5A-1, RNU6-1085P, RNU6-1266P, RNU6-322P, RNU6-529P, RNVU1-31, RNY4P37, RP1, RP9P, RPAP1, RPL12P14, RPL12P38, RPL13AP20, RPL18, RPL18AP3, RPL21P110, RPL21P12, RPL21P13, RPL21P44, RPL23AP52, RPL23AP82, RPL26P6, RPL27AP, RPL5P30, RPL7L1, RPL7P4, RPL7P50, RPP14, RPP38-DT, RPRML, RPS10P7, RPS19BP1, RPS2P32, RPS2P5, RPS4XP1, RPS4XP16, RPS6KA4, RPSA2, RRAD, RRAGC, RRH, RRM2, RRN3P1, RRP12, RRP8, RRP9, RSPH10B, RSPH10B2, RSPH3, RSPH4A, RSPH9, RTL5, RTN2, RUFY1-AS1, RUNDC3A, RUNDC3A-AS1, RUSC2, RXYLT1, RYR3-DT, S100A1, S100A13, S100A14, S100A2, S100A3, S100A4, S1PR3, SAC3D1, SAFB2, SAG, SALRNA2, SAMD14, SAMHD1, SAP18, SAP30BP, SAP30L, SARM1, SART3, SAT1, SAT2, SAXO2, SBDS, SBDSP1, SBK2, SBK3, SBNO2, SBSN, SBSPON, SCAF1, SCAMP4, SCAND2P, SCARF1, SCARF2, SCARNA1, SCAT1, SCG5-AS1, SCNM1, SCNN1D, SCO1, SCUBE2, SCX, SDC3, SDCBP, SDCBP2, SDE2, SDHAF2 (PMID 33212167)
- SDHAF4, SDHAP1, SDHC, SDR42E1, SDS, SDSL, SEC11C, SEC14L2, SEC14L4, SEC31B, SELENBP1, SELENOO, SELENOW, SELPLG, SEMA4A, SEMA4G, SEMA6C, SEMA7A, SENP3, SEPHS2, SEPTIN7P3, SERF1B, SERHL, SERHL2, SERPINA6, SERPINB1, SERPINB7, SERPINB9P1, SERPINE3, SERPINF1, SERPINF2, SERTAD1, SERTAD4-AS1, SETD4, SETP14, SETP17, SETP20, SF3A2, SF3B4, SF3B5, SFN, SFRP5, SFTA1P, SFTPB, SGK2, SGTA, SH2D5, SH3BP1, SH3BP5L, SH3GL1P1, SH3PXD2A, SH3RF2, SH3TC2, SHANK1, SHBG, SHC1, SHC2, SHC3, SHC4, SHD, SHISA2, SHOX2, SHROOM1, SIDT2, SIGLEC11, SIGLEC16, SIN3B, SIPA1L3, SIRT2, SIRT6, SIRT7, SKA1, SLA2, SLC10A1, SLC10A3, SLC10A5, SLC12A3, SLC13A4, SLC15A3, SLC16A11, SLC16A12, SLC16A1-AS1, SLC16A5, SLC17A7, SLC17A9, SLC22A1, SLC22A13, SLC22A14, SLC22A20P, SLC22A23, SLC22A4, SLC22A5, SLC23A3, SLC25A18, SLC25A19, SLC25A1P1, SLC25A2, SLC25A20, SLC25A25, SLC25A25-AS1, SLC25A28, SLC25A34, SLC25A36P1, SLC25A42, SLC25A44, SLC25A45, SLC25A5-AS1, SLC26A10P, SLC26A11, SLC26A6, SLC27A3, SLC28A3, SLC2A11, SLC30A10, SLC33A1, SLC34A1, SLC34A3, SLC35A4, SLC35E4, SLC35G2, SLC35G5, SLC37A1, SLC37A2, SLC39A1, SLC3A2, SLC41A1, SLC43A2, SLC44A2, SLC44A4, SLC45A2, SLC45A3, SLC46A1, SLC46A3, SLC4A1, SLC4A2, SLC5A11, SLC5A2, SLC67A2, SLC6A12, SLC6A13, SLC6A16, SLC6A20, SLC6A4, SLC7A4, SLC7A9, SLC8B1, SLC9A1, SLC9A3-AS1, SLC9A3P3, SLC9A5 (PMID 33212167)
- SLFN5, SMAP2, SMG5, SMG9, SMIM10L1, SMIM14, SMIM24, SMIM3, SMIM45, SMOX, SMPD1, SMPD3, SMPD4BP, SMPDL3B, SMTN, SMTNL1, SMURF2P1, SNAI1, SNAP29, SNAPC4, SNHG11, SNHG12, SNHG17, SNHG26, SNHG30, SNHG32, SNHG5, SNHG6, SNHG7, SNHG8, SNIP1, SNORA14B, SNORC, SNORD118, SNORD3F, SNPH, SNRPB, SNRPFP2, SNRPGP19, SNX18P13, SNX19, SNX32, SNX8, SOAT2, SOCS1, SOCS5P4, SOD3, SOX13, SOX15, SP140, SP5, SP6, SPACA4, SPACDR, SPAG5-AS1, SPARCL1, SPATA20, SPATA21, SPATA31G1, SPDYA, SPDYE21, SPEF1, SPEG, SPEM2, SPEM3, SPHK1, SPIB, SPINT1, SPIRE2, SPMAP2, SPMIP1, SPMIP10, SPMIP3, SPMIP5, SPNS3, SPOCD1, SPOCK2, SPON1, SPON2, SPOUT1, SPPL2B, SPR, SPRED3, SPRING1, SPRN, SPRY4, SPSB1, SPSB3, SPTB, SPTBN4, SPTBN5, SQOR, SQSTM1, SRC, SRF, SRL, SRMS, SRP14-DT, SRP68, SRPK3, SRPRB, SRR, SRRT, SRXN1, SSH1, SSTR2, SSTR3, ST14, ST20, ST20-AS1, ST6GALNAC4P1, STAB1, STAB2, STAP2, STAR, STARD10, STARD3, STARD7-AS1, STARD8, STAT2, STAT3, STAT5A, STAU2-AS1, STC2, STIM1, STIM1-AS1, STK10, STK11, STKLD1, STN1, STOML1, STPG1, STPG4, STRIP1, STUB1, STUB1-DT, STX11, STX12, STX1A, STXBP2, STXBP5L, STYK1, STYXL1, SUFU, SUGP1, SUGT1P3, SULF2, SULT1C2, SUMO2P18, SUPT5H (PMID 33212167)
